Text mining of the figure suggests these Homo sapiens genes: POLA1, ORC1, PCNA, ORC2, MCM3, KITLG, ORC3, ORC6, CDC6, ORC4, CDT1

Caption: Basic pathway controlling the G1/S transition.
Paper: The Arabidopsis Cell Division Cycle. Crisanto Gutierrez. Arabidopsis Book. 2009;7:e0120. PMC3243301, F2
Pathway figure: Basic pathway controlling the G1/S transition
